McjC, Macrolactam synthetase (MITE MITE0000055; uniprot Q9X2V9, genpept AAD28496.1)

Organism: Escherichia coli AY25
Cluster: microcin J25 (MIBiG BGC0000581)
Auxiliary enzymes: McjB (Lassopeptide cysteine protease. Required for macrolactam-synthethase function (folds and cleaves precursor peptide))
Mismatch between protein sequences of UniProt Q9X2V9 and GenPept AAD28496.1 - UniProt sequence correct.

Reaction 1: macrolactam formation. Lassopeptide macrolactam formation after N-terminal cleavage: NH2-G-G-X-X-X-X-X-E-X-X-X-X-X-X-X-X-X-X-X-F-X-COOH.
  CC[C@H](C)[C@H](NC(=O)CNC(=O)[C@@H](NC(=O)[C@H](Cc1ccccc1)NC(=O)[C@H](Cc1ccc(O)cc1)NC(=O)[C@H](CCC(=O)O)NC(=O)[C@@H]1CCCN1C(=O)[C@@H](NC(=O)[C@H](Cc1c[nH]cn1)NC(=O)CNC(=O)[C@H](C)NC(=O)CNC(=O)CN)C(C)C)C(C)C)C(=O)NCC(=O)N[C@H](C(=O)N1CCC[C@H]1C(=O)N[C@H](C(=O)N[C@@H](CO)C(=O)N[C@@H](Cc1ccccc1)C(=O)N[C@@H](Cc1ccc(O)cc1)C(=O)NCC(=O)O)[C@@H](C)CC)[C@@H](C)O => CC[C@H](C)[C@H](NC(=O)CNC(=O)[C@@H](NC(=O)[C@H](Cc1ccccc1)NC(=O)[C@H](Cc1ccc(O)cc1)NC(=O)[C@@H]1CCC(=O)NCC(=O)NCC(=O)N[C@@H](C)C(=O)NCC(=O)N[C@@H](Cc2c[nH]cn2)C(=O)N[C@@H](C(C)C)C(=O)N2CCC[C@H]2C(=O)N1)C(C)C)C(=O)NCC(=O)N[C@H](C(=O)N1CCC[C@H]1C(=O)N[C@H](C(=O)N[C@@H](CO)C(=O)N[C@@H](Cc1ccccc1)C(=O)N[C@@H](Cc1ccc(O)cc1)C(=O)NCC(=O)O)[C@@H](C)CC)[C@@H](C)O (Lasso macrocyclisation of microcin J25 after precursor cleavage, leading to mature product.)
  reaction SMARTS: [#6:55]-[#6:54](-[#7:56]-[#6:57](=[O:58])-[#6&H2:59]-[#7:60]-[#6:61](=[O:62])-[#6&H2:63]-[#7&H2:64])-[#6:52](=[O:53])-[#7:51]-[#6:50]-[#6:48](=[O:49])-[#7:47]-[#6@@H:40](-[#6:41])-[#6:38](=[O:39])-[#7:37]-[#6@@H:36](-[#6:65])-[#6:34](=[O:35])-[#7:33]-[#6:32]-[#6:30](=[O:31])-[#7:29]-[#6@@H:23](-[#6:24]-[#6:25]-[#6:26](-[#8:28])=[O:27])-[#6:21](=[O:22])-[#7:20]-[#6@@H:18](-[#6:19])-[#6:16](=[O:17])-[#7:15]-[#6@@H:13](-[#6:14])-[#6:11](=[O:12])-[#7:10]-[#6:9]-[#6:7](=[O:8])-[#7:6]-[#6:5]-[#6:3](=[O:4])-[#7:2]-[#6:1]-[#6:66](=[O:67])-[#7:68]-[#6:69]-[#6:70](=[O:71])-[#7:72]-[#6:73]-[#6:74](=[O:75])-[#7:76]-[#6@@H:77](-[#6:111])-[#6:78](=[O:79])-[#7:80]-[#6@@H:81](-[#6:110])-[#6:82](=[O:83])-[#7:84]-[#6@@H:85](-[#6:86])-[#6:87](=[O:88])-[#7:89]-[#6@@H:90](-[#6:91])-[#6:92](=[O:93])-[#7:94]-[#6@@H:95](-[#6:96]-[c:97]1[c:98][c:99][c:100][c:101][c:102]1)-[#6:103](=[O:104])-[#7:105]-[#6:106]-[#6:107](-[#8:109])=[O:108]>>[#6:111]-[#6@H:77](-[#7:76]-[#6:74](=[O:75])-[#6:73]-[#7:72]-[#6:70](=[O:71])-[#6:69]-[#7:68]-[#6:66](=[O:67])-[#6:1]-[#7:2]-[#6:3](=[O:4])-[#6:5]-[#7:6]-[#6:7](=[O:8])-[#6:9]-[#7:10]-[#6:11](=[O:12])-[#6@H:13](-[#6:14])-[#7:15]-[#6:16](=[O:17])-[#6@H:18](-[#6:19])-[#7:20]-[#6:21](=[O:22])-[#6@@H:23]-1-[#6:24]-[#6:25]-[#6:26](=[O:27])-[#7&H1:64]-[#6&H2:63]-[#6:61](=[O:62])-[#7:60]-[#6&H2:59]-[#6:57](=[O:58])-[#7:56]-[#6:54](-[#6:55])-[#6:52](=[O:53])-[#7:51]-[#6:50]-[#6:48](=[O:49])-[#7:47]-[#6@@H:40](-[#6:41])-[#6:38](=[O:39])-[#7:37]-[#6@@H:36](-[#6:65])-[#6:34](=[O:35])-[#7:33]-[#6:32]-[#6:30](=[O:31])-[#7:29]-1)-[#6:78](=[O:79])-[#7:80]-[#6@@H:81](-[#6:110])-[#6:82](=[O:83])-[#7:84]-[#6@@H:85](-[#6:86])-[#6:87](=[O:88])-[#7:89]-[#6@@H:90](-[#6:91])-[#6:92](=[O:93])-[#7:94]-[#6@@H:95](-[#6:96]-[c:97]1[c:98][c:99][c:100][c:101][c:102]1)-[#6:103](=[O:104])-[#7:105]-[#6:106]-[#6:107](-[#8:109])=[O:108]
  evidence: Site-directed mutagenesis, Heterologous expression; doi:10.1074/jbc.M803995200

References: doi:10.1128/jb.181.8.2659-2662.1999, doi:10.1002/cbic.201200016